Cellular composition within the TME and the effect of EMT on TKI resistance
Protein tyrosine kinase inhibitor resistance in malignant tumors: molecular mechanisms and future perspective. Yang Yang, et al. Signal Transduct Target Ther. 2022;7:329. PMC9482625, F3

Cells within the TME include tumor cells, cancer-associated stromal cells, and immune cells. These cells crosstalk with other cells through cytokines and chemokines, promoting tumor progression. Some cell-secreted ligands, such as TGF-β, IL-6, HGF, IGF, etc., can bind to the corresponding receptors on the surface of tumor cells and affect the biological behavior of tumor cells, one of which is EMT. EMT can be mediated by the TGFβ/Smad classical pathway. Some cytokine receptors, such as IL-6 and some RTKs (AXL, FGFR, MET, IGFR, TrkA, etc.) can also activate the PI3K/AKT, RAS/MAPK, and JAK/STAT pathways in combination with the corresponding ligands to induce EMT. The Notch signaling pathway and wnt/β-catenin pathway are also involved in EMT, and there is crosstalk between these pathways. Tumor cells that develop EMT have a more aggressive phenotype and metastatic ability and are resistant to cell death and TKI resistance. In addition, the immunosuppressive state within the TME impairs the killing of tumor cells by immune cells and promotes tumor survival

Possible Homo sapiens genes, matched automatically to the figure's text: CTNNB1, TWIST1, ZEB2, ZEB1, SMAD4, SMAD2, SMAD3, HGF, AXL, TGFA, CCL2, EREG, CCL15, CDH1
Possible Mus musculus genes, matched automatically to the figure's text: Ctnnb1, Twist1, Zeb2, Zeb1, Smad4, Smad2, Smad3, Hgf, Axl, Tgfa, Ccl2, Ereg, Cdh1
